taurine degradation II

1 reaction in ModelSEED biochemistry, ordered through shared intermediates.

1. taurine:acceptor oxidoreductase (deaminating) (rxn27274): H2O + Taurine + Acceptor <=> NH3 + H+ + Sulfoacetaldehyde + Donor-H2. EC 1.4.99.2

Classes: Taurine Degradation; Nitrogen Compound Metabolism; Sulfur Compound Metabolism; Inorganic Nutrient Metabolism; Degradation/Utilization/Assimilation

Contained in: superpathway of taurine degradation